Endonuclease G, mitochondrial (gene ENDOG, UniProt P38447, BMDBP00450)

Organism: Bos taurus
Type: enzyme
EC: 3.1.30.-
General function: Nucleotide transport and metabolism
Specific function: Cleaves DNA at double-stranded (DG)n.(DC)n and at single-stranded (DC)n tracts. In addition to deoxyribonuclease activities, also has ribonuclease (RNase) and RNase H activities. Capable of generating the RNA primers required by DNA polymerase gamma to initiate replication of mitochondrial DNA.

Associated metabolites
Magnesium; Manganese